MNXR169994: reaction in the MetaNetX namespace

Reaction: reduced [NADPH--hemoprotein reductase] + O2 + N-(5Z,8Z,11Z,14Z-eicosatetraenoyl)-ethanolamine = oxidized [NADPH--hemoprotein reductase] + N-(20-hydroxy-5Z,8Z,11Z,14Z-eicosatetraenoyl)-ethanolamine + H2O
Not balanced or not checked.
Compounds:
- reduced [NADPH--hemoprotein reductase] (MNXM1090405; rheaG:11964)
- O2 (MNXM735438; chebi:15379), O2, charge 0, SMILES O=O
- N-(5Z,8Z,11Z,14Z-eicosatetraenoyl)-ethanolamine (MNXM737355; chebi:2700), C22H37NO2, charge 0, SMILES CCCCC/C=C\C/C=C\C/C=C\C/C=C\CCCC(=O)NCCO
- oxidized [NADPH--hemoprotein reductase] (MNXM1090406; rheaG:11965)
- N-(20-hydroxy-5Z,8Z,11Z,14Z-eicosatetraenoyl)-ethanolamine (MNXM35488; chebi:136992), C22H37NO3, charge 0, SMILES O=C(CCC/C=C\C/C=C\C/C=C\C/C=C\CCCCCO)NCCO
- H2O (WATER; mnx:WATER), H2O, charge 0, SMILES [H]O[H]

The same reaction in each source database:
- Rhea 53152: N-(5Z,8Z,11Z,14Z-eicosatetraenoyl)-ethanolamine + reduced [NADPH--hemoprotein reductase] + O2 = N-(20-hydroxy-5Z,8Z,11Z,14Z-eicosatetraenoyl)-ethanolamine + oxidized [NADPH--hemoprotein reductase] + H2O + H(+)
